galr1b (ZFIN:ZDB-GENE-140624-1)
GO-CAM causal activity model. Organism: Danio rerio.

Annotated activities:
- galr1b has galanin receptor activity [PMID 24517231]